L-serine biosynthesis in Stutzerimonas stutzeri (Pseudomonas stutzeri)

Class: Amino-acid biosynthesis

Sub-pathway: L-serine from 3-phospho-D-glycerate
Step 2 of 3: Phosphoserine aminotransferase, gene serC, UniProt Q9RI02, EC 2.6.1.52
  O-phospho-L-serine + 2-oxoglutarate = 3-phosphooxypyruvate + L-glutamate [RHEA:14329]
  4-(phosphooxy)-L-threonine + 2-oxoglutarate = (R)-3-hydroxy-2-oxo-4-phosphooxybutanoate + L-glutamate [RHEA:16573]
  Cofactors: pyridoxal 5'-phosphate
  Location: Cytoplasm
  Evidence for the pathway: by sequence model
